Causal activity model. Organism: Danio rerio.

1. activity of smad3a [genetic interaction: PMID 42584512]
   is causally upstream of or within ventral aorta morphogenesis [genetic interaction: PMID 42584512]

2. activity of smad3b [genetic interaction: PMID 42584512]
   is causally upstream of or within ventral aorta morphogenesis [genetic interaction: PMID 42584512]

3. activity of smad6a [genetic interaction: PMID 42584512]
   is causally upstream of or within ventral aorta morphogenesis [genetic interaction: PMID 42584512]

4. activity of smad6b [genetic interaction: PMID 42584512]
   is causally upstream of or within ventral aorta morphogenesis [genetic interaction: PMID 42584512]

Gene products: smad3a, smad3b, smad6a, smad6b

Model: Ventral aorta morphogenesis enabled by smad3a/3b and smad6a/6b Drer